chemotactic transducer PctB (pctB, PA4310)

Organism: Pseudomonas aeruginosa PAO1
Location: Cytoplasmic Membrane
General function: chemotaxis, response to stimulus, signal transduction, chemotaxis, response to amino acid
Specific function: signal transducer activity, amino acid binding

Gene Ontology
Component: membrane; integral component of membrane
Function: signal transducer activity; amino acid binding
Process: chemotaxis; response to stimulus; signal transduction; chemotaxis; response to amino acid